MNXR142763: Ethanolamine phosphate demand

Reaction: phosphoethanolamine [side 1] = phosphoethanolamine [side 2]
Mass and charge balanced. Transport between compartments.
Compounds:
- phosphoethanolamine (MNXM187; chebi:58190), C2H7NO4P, charge -1, SMILES [NH3+]CCOP(=O)([O-])[O-]

The same reaction in each source database:
- BiGG DM_ethamp_r (Ethanolamine phosphate demand): Ethanolamine phosphate C2H7NO4P [model boundary] = Ethanolamine phosphate C2H7NO4P [endoplasmic reticulum]
- BiGG ETHAMPtg (Ethanolaminephosphatetransport,golgi): Ethanolamine phosphate C2H7NO4P [cytosol] = Ethanolamine phosphate C2H7NO4P [Golgi]
- BiGG ETHAMPtr (Transport of Ethanolamine Phosphate): Ethanolamine phosphate C2H7NO4P [cytosol] = Ethanolamine phosphate C2H7NO4P [extracellular]
- BiGG EX_ethamp_e (Exchange of Ethanolamine Phosphate): Ethanolamine phosphate C2H7NO4P [model boundary] = Ethanolamine phosphate C2H7NO4P [extracellular]
- BiGG HMR_9634 (HMR 9634): Ethanolamine phosphate C2H7NO4P [cytosol] = Ethanolamine phosphate C2H7NO4P [endoplasmic reticulum]
- ModelSEED rxn33689 (TR_met1052_c_m): Phosphoethanolamine [inside] = Phosphoethanolamine [outside]
- VMH ETHAMPtr: O-phosphonatoethanaminium(1-) [extracellular] => O-phosphonatoethanaminium(1-) [cytosol]
- VMH HMR_9634: O-phosphonatoethanaminium(1-) [endoplasmic reticulum] => O-phosphonatoethanaminium(1-) [cytosol]
